MNXR96550: Intracellular transport

Reaction: CDP diacylglycerol (homo sapiens) (MNXM1104245) [side 1] = CDP diacylglycerol (homo sapiens) (MNXM1104245) [side 2]
Mass and charge balanced. Transport between compartments.
Compounds:
- CDP diacylglycerol (homo sapiens) (MNXM1104245; biggM:cdpdag_hs), C14H17N3O15P2*2, charge -2, SMILES [*]C(=O)OC[C@H](COP(=O)([O-])OP(=O)([O-])OC[C@H]1O[C@@H](N2C=CC(N)=NC2=O)[C@H](O)[C@@H]1O)OC([*])=O

The same reaction in each source database:
- BiGG CDPDAGtm (Intracellular transport): CDP diacylglycerol (homo sapiens) [mitochondrion] = CDP diacylglycerol (homo sapiens) [cytosol]
